DRF 2519
Homo sapiens, Comparative Toxicogenomics Database, MeSH C495944

DRF 2519 results in increased activity of protein:
- PPARG (PMID 21543282)

DRF 2519 results in increased activity of protein alternative form:
- PPARG (PMID 23563205)
